# Sinapoyl malate
KEGG compound C02887
Also called: Sinapoyl-(S)-malate

Properties:
Formula: C15H16O9
Exact mass: 340.0794
Mol weight: 340.28

Reactions:
1-O-Sinapoyl-beta-D-glucose + (S)-Malate <=> D-Glucose + Sinapoyl malate (R03323, EC 2.3.1.92)

Pathways:
Phenylpropanoid biosynthesis (map00940)
Biosynthesis of secondary metabolites (map01110)

Classification:
Phytochemical compounds > Phenylpropanoids > Monolignols > Sinapate derivatives

Cross-references:
PubChem: 5818
ChEBI: 139533 15596 190397
